OptFlux repository model iAP358: Maximizing Biosynthetic Precursors
Organism: an organism that the file does not name
12 reactions.

Boundary reactions, cytoplasm, leaves the system: 2-oxoglutarate; pyruvate; D-glyceraldehyde 3-phosphate; acetyl-CoA; phosphoenolpyruvate; oxaloacetate; D-fructose 6-phosphate; D-ribose 5-phosphate; D-erythrose 4-phosphate; glycerone phosphate; succinyl-CoA; D-glucose 6-phosphate.